BTBD1: innate immunity interactions
Curated in InnateDB. Organism: Homo sapiens.

CUL3 physically associates with BTBD1 (physical association). anti tag coimmunoprecipitation, epithelial cell, embryonic kidney cell line, PMID 21145461